Organism: Zymomonas mobilis subsp. mobilis (strain ATCC 31821 / ZM4 / CP4)

Sub-pathway: dimethylallyl diphosphate from (2E)-4-hydroxy-3-methylbutenyl diphosphate
Step 1 of 1: 4-hydroxy-3-methylbut-2-enyl diphosphate reductase, gene ispH (ZMO0875), UniProt Q5NP61, EC 1.17.7.4
  isopentenyl diphosphate + 2 oxidized [2Fe-2S]-[ferredoxin] + H2O = (2E)-4-hydroxy-3-methylbut-2-enyl diphosphate + 2 reduced [2Fe-2S]-[ferredoxin] + 2 H(+) [RHEA:24488]
  dimethylallyl diphosphate + 2 oxidized [2Fe-2S]-[ferredoxin] + H2O = (2E)-4-hydroxy-3-methylbut-2-enyl diphosphate + 2 reduced [2Fe-2S]-[ferredoxin] + 2 H(+) [RHEA:24825]
  Cofactors: [4Fe-4S] cluster
  Function: Catalyzes the conversion of 1-hydroxy-2-methyl-2-(E)-butenyl 4-diphosphate (HMBPP) into a mixture of isopentenyl diphosphate (IPP) and dimethylallyl diphosphate (DMAPP). Acts in the terminal step of the DOXP/MEP pathway for isoprenoid precursor biosynthesis.
  Evidence for the pathway: by sequence model

Pathway: dimethylallyl diphosphate biosynthesis (isoprenoid biosynthesis) in Zymomonas mobilis subsp. mobilis (strain ATCC 31821 / ZM4 / CP4).
